MIBiG BGC0001416: nunapeptin, nunamycin

Organism: Pseudomonas sp. In5 (NCBI taxon 2961896)
Biosynthetic class: NRPS, Type I
Locus: LIRD01000002.1, positions 764645-879715
Annotation: completeness unknown, quality questionable.

Compounds
- nunapeptin: bioactivity: antifungal
- nunamycin

Genes, in cluster order
- AL066_08450 (KPN90367.1; 472 aa, - strand): NunG. predicted role: transport
- AL066_08455 (KPN90368.1; 277 aa, - strand): NunF
- AL066_08460 (KPN90369.1; 4521 aa, - strand): NunE. predicted role: biosynthetic; domain order Condensation_LCL - Condensation_LCL - AMP-binding - PCP - Condensation_LCL - AMP-binding - PCP - Condensation_Dual - AMP-binding - PCP - Condensation_LCL - PCP - Thioesterase
- AL066_08465 (KPN93065.1; 4944 aa, - strand): NunD. predicted role: biosynthetic; domain order Condensation_Starter - AMP-binding - PCP - Condensation_LCL - AMP-binding - PCP - Condensation_Dual - AMP-binding - PCP - Condensation_LCL - AMP-binding - PCP - Condensation_Dual - PCP
- AL066_08470 (KPN90370.1; 329 aa, + strand): transcription factor
- AL066_08475 (KPN90371.1; 454 aa, + strand): class III aminotransferase. predicted role: transport
- AL066_08480 (KPN90372.1; 400 aa, - strand): NunC. predicted role: biosynthetic, additional; domains PF00561, Abhydrolase_6
- AL066_08485 (KPN90373.1; 314 aa, - strand): NunB2. predicted role: biosynthetic, additional; domains PhyH
- AL066_08490 (KPN90374.1; 619 aa, - strand): NunB1. predicted role: biosynthetic, additional; domain order AMP-binding - PCP
- AL066_08495 (KPN90375.1; 347 aa, + strand): NupP. predicted role: biosynthetic, additional; domain order TauD
- AL066_08500 (KPN92955.1; 576 aa, + strand): NupD. predicted role: transport
- AL066_08505 (KPN93063.1; 9635 aa, + strand): NupA. predicted role: biosynthetic; domain order Condensation_Starter - AMP-binding - PCP - Condensation_Dual - AMP-binding - PCP - Condensation_Dual - AMP-binding - PCP - Condensation_Dual - AMP-binding - PCP - Condensation_Dual - AMP-binding - PCP - Condensation_Dual - AMP-binding - PCP - Condensation_Dual - AMP-binding - PCP - Condensation_Dual - AMP-binding - PCP - Condensation_Dual - AMP-binding - PCP
- AL066_08510 (KPN93064.1; 4375 aa, + strand): NupB. predicted role: biosynthetic; domain order Condensation_Dual - AMP-binding - PCP - Condensation_Dual - AMP-binding - PCP - Condensation_Dual - AMP-binding - PCP - Condensation_Dual - AMP-binding - PCP
- AL066_08515 (KPN90376.1; 10277 aa, + strand): NupC. predicted role: biosynthetic; domain order Condensation_Dual - AMP-binding - PCP - Condensation_Dual - AMP-binding - PCP - Condensation_Dual - AMP-binding - PCP - Condensation_Dual - AMP-binding - PCP - Condensation_Dual - AMP-binding - PCP - Condensation_Dual - AMP-binding - PCP - Condensation_LCL - AMP-binding - PCP - Condensation_LCL - AMP-binding - PCP - Condensation_Dual - AMP-binding - PCP - Thioesterase - Thioesterase

Assembly line
Modules named Unk have no recorded position, so they may be out of order or listed twice.
Module Unk01 on AL066_08460 (NRPS type1): adenylation selecting threonine [Structure-based inference; Mass spectrometry; Homology]
Module Unk02 on AL066_08460 (NRPS type1): adenylation selecting threonine [Structure-based inference; Mass spectrometry; Homology]
Module Unk03 on AL066_08460 (NRPS type1): adenylation selecting aspartic acid [Structure-based inference; Mass spectrometry; Homology]
Module Unk04 on AL066_08490 (NRPS type1): adenylation selecting threonine [Structure-based inference; Mass spectrometry; Homology]
Module Unk05 on AL066_08515 (NRPS type1): adenylation selecting valine [Structure-based inference; Mass spectrometry; Homology]
Module Unk06 on AL066_08515 (NRPS type1): adenylation selecting alanine [Structure-based inference; Mass spectrometry; Homology]
Module Unk07 on AL066_08515 (NRPS type1): adenylation selecting valine [Structure-based inference; Mass spectrometry; Homology]
Module Unk08 on AL066_08515 (NRPS type1): adenylation selecting threonine [Structure-based inference; Mass spectrometry; Homology]
Module Unk09 on AL066_08515 (NRPS type1): adenylation selecting threonine [Structure-based inference; Mass spectrometry; Homology]
Module Unk10 on AL066_08515 (NRPS type1): adenylation selecting alanine [Structure-based inference; Mass spectrometry; Homology]
Module Unk11 on AL066_08515 (NRPS type1): adenylation selecting 2,4-diaminobutyric acid [Structure-based inference; Mass spectrometry; Homology]
Module Unk12 on AL066_08515 (NRPS type1): adenylation selecting serine [Structure-based inference; Mass spectrometry; Homology]
Module Unk13 on AL066_08515 (NRPS type1): adenylation selecting isoleucine [Structure-based inference; Mass spectrometry; Homology]
Module Unk14 on AL066_08505 (NRPS type1): adenylation selecting threonine [Structure-based inference; Mass spectrometry; Homology]
Module Unk15 on AL066_08505 (NRPS type1): adenylation selecting proline [Structure-based inference; Mass spectrometry; Homology]
Module Unk16 on AL066_08505 (NRPS type1): adenylation selecting alanine [Structure-based inference; Mass spectrometry; Homology]
Module Unk17 on AL066_08505 (NRPS type1): adenylation selecting alanine [Structure-based inference; Mass spectrometry; Homology]
Module Unk18 on AL066_08505 (NRPS type1): adenylation selecting alanine [Structure-based inference; Mass spectrometry; Homology]
Module Unk19 on AL066_08505 (NRPS type1): adenylation selecting valine [Structure-based inference; Mass spectrometry; Homology]
Module Unk20 on AL066_08505 (NRPS type1): adenylation selecting alanine [Structure-based inference; Mass spectrometry; Homology]
Module Unk21 on AL066_08505 (NRPS type1): adenylation selecting threonine [Structure-based inference; Mass spectrometry; Homology]
Module Unk22 on AL066_08505 (NRPS type1): adenylation selecting serine [Structure-based inference; Mass spectrometry; Homology]
Module Unk23 on AL066_08510 (NRPS type1): adenylation selecting valine [Structure-based inference; Mass spectrometry; Homology]
Module Unk24 on AL066_08510 (NRPS type1): adenylation selecting isoleucine [Structure-based inference; Mass spectrometry; Homology]
Module Unk25 on AL066_08510 (NRPS type1): adenylation selecting serine [Structure-based inference; Mass spectrometry; Homology]
Module Unk26 on AL066_08510 (NRPS type1): adenylation selecting alanine [Structure-based inference; Mass spectrometry; Homology]
Module Unk27 on AL066_08465 (NRPS type1): adenylation selecting serine [Structure-based inference; Mass spectrometry; Homology]
Module Unk28 on AL066_08465 (NRPS type1): adenylation selecting 2,4-diaminobutyric acid [Structure-based inference; Mass spectrometry; Homology]
Module Unk29 on AL066_08465 (NRPS type1): adenylation selecting glycine [Structure-based inference; Mass spectrometry; Homology]
Module Unk30 on AL066_08465 (NRPS type1): adenylation selecting homoserine [Structure-based inference; Mass spectrometry; Homology]

References: PMID 25784695